usp28 (ZFIN:ZDB-GENE-041008-142)
GO-CAM causal activity model. Organism: Danio rerio.

Annotated activities:
- usp28 acts causally upstream of or within central nervous system morphogenesis [PMID 20040115]